Escherichia coli str. B substr. BL21(DE3) (BioModels MODEL2408040002): Transport reactions (part 7 of 7)
Organism: Escherichia coli
831 reactions and 495 genes.
The model assigns no subsystems; reactions are grouped by the KEGG pathway of their KEGG reaction, so a group may be only a fragment of its pathway.

712. Tungstate transport via diffusion (extracellular to periplasm) (TUNGStex)
   Tungstate [extracellular space] <-> Tungstate [periplasm]
   Genes: ompN [ECD_01348] or ompF [ECD_00933] or ompC [ECD_02142] or phoE [ECD_00238]

713. L-galactonate transport via diffusion (extracellular to periplasm) (GALCTNLtex)
   L-Galactonate [extracellular space] -> L-Galactonate [periplasm]
   Genes: ompF [ECD_00933] or ompC [ECD_02142] or ompN [ECD_01348] or phoE [ECD_00238] Closed in the default model.

714. L-galactonate transport via proton symport (periplasm) (GALCTNLt2pp)
   L-Galactonate [periplasm] + H+ [periplasm] -> L-Galactonate [cytosol] + H+ [cytosol]
   Genes: lgoT [ECD_04233]

715. Calcium (Ca+2) transport out via proton antiport (periplasm) (CA2t3pp)
   Calcium [cytosol] + H+ [periplasm] -> Calcium [periplasm] + H+ [cytosol]
   Genes: chaA [ECD_01194]

716. D-Malate transport via diffusion (extracellular to periplasm) (MALDtex)
   D-Malate [extracellular space] <-> D-Malate [periplasm]
   Genes: phoE [ECD_00238] or ompN [ECD_01348] or ompC [ECD_02142] or ompF [ECD_00933]

717. D-Malate transport via proton symport (2 H) (periplasm) (MALDt2_2pp)
   2 H+ [periplasm] + D-Malate [periplasm] -> 2 H+ [cytosol] + D-Malate [cytosol]
   Genes: dctA [ECD_03376] Closed in the default model.

718. Orotate transport via diffusion (extracellular to periplasm) (OROTtex)
   Orotate [extracellular space] <-> Orotate [periplasm]
   Genes: ompC [ECD_02142] or ompN [ECD_01348] or ompF [ECD_00933] or phoE [ECD_00238]

719. Orotate transport via proton symport (2 H) (periplasm) (OROTt2_2pp)
   2 H+ [periplasm] + Orotate [periplasm] -> 2 H+ [cytosol] + Orotate [cytosol]
   Genes: dctA [ECD_03376] Closed in the default model.

720. 5-Dehydro-D-gluconate transport via diffusion (extracellular to periplasm) (5DGLCNtex)
   5-Dehydro-D-gluconate [extracellular space] <-> 5-Dehydro-D-gluconate [periplasm]
   Genes: ompF [ECD_00933] or ompN [ECD_01348] or phoE [ECD_00238] or ompC [ECD_02142]

721. 5-Dehydro-D-gluconate transport via proton symport, reversible (periplasm) (5DGLCNt2rpp)
   5-Dehydro-D-gluconate [periplasm] + H+ [periplasm] <-> 5-Dehydro-D-gluconate [cytosol] + H+ [cytosol]
   Genes: idnT [ECD_04131]

722. Propionate transport via diffusion (PPAtex)
   Propionate (n-C3:0) [extracellular space] <-> Propionate (n-C3:0) [periplasm]
   Genes: ompF [ECD_00933] or phoE [ECD_00238] or ompN [ECD_01348] or ompC [ECD_02142]

723. Na+/Propionate symporter (periplasm) (PPAt4pp)
   Sodium [periplasm] + Propionate (n-C3:0) [periplasm] -> Sodium [cytosol] + Propionate (n-C3:0) [cytosol]
   Genes: putP [ECD_01018]

724. Thymine transport out via proton antiport (periplasm) (THYMt3pp)
   H+ [periplasm] + Thymine [cytosol] -> H+ [cytosol] + Thymine [periplasm]

725. Thymine transport via diffusion (extracellular to periplasm) (THYMtex)
   Thymine [extracellular space] <-> Thymine [periplasm]
   Genes: ompC [ECD_02142] or phoE [ECD_00238] or ompN [ECD_01348] or ompF [ECD_00933]

726. Psicoselysine transporter via diffusion (extracellular) (PSCLYStex)
   Psicoselysine [extracellular space] <-> Psicoselysine [periplasm]
   Genes: ompN [ECD_01348] or ompF [ECD_00933] or ompC [ECD_02142] or phoE [ECD_00238]

727. Psicoselysine transport via proton symport (periplasm) (PSCLYSt2pp)
   H+ [periplasm] + Psicoselysine [periplasm] -> H+ [cytosol] + Psicoselysine [cytosol]
   Genes: frlA [ECD_03221]

728. L-alanyl-L-glutamate transport via diffusion (extracellular to periplasm) (LALALGLUtex)
   L-alanine-L-glutamate [extracellular space] <-> L-alanine-L-glutamate [periplasm]
   Genes: ompF [ECD_00933] or ompN [ECD_01348] or phoE [ECD_00238] or ompC [ECD_02142]

729. L-alanyl-L-glutamate transport in via proton symport (periplasm) (LALALGLUtpp)
   L-alanine-L-glutamate [periplasm] + H+ [periplasm] -> L-alanine-L-glutamate [cytosol] + H+ [cytosol]
   Genes: dtpC [ECD_04001] or dtpA [ECD_01604] or dtpB [ECD_03345] or dtpD [ECD_00669]

730. 5-Methylthio-D-ribose transport via proton diffusion (extracellular to periplasm) (5MTRtex)
   5-Methylthio-D-ribose [extracellular space] <-> 5-Methylthio-D-ribose [periplasm]
   Genes: ompC [ECD_02142] or ompN [ECD_01348] or ompF [ECD_00933] or phoE [ECD_00238]

731. L-alanyl-D-glutamate transport via diffusion (extracellular to periplasm) (LALADGLUtex)
   L-alanine-D-glutamate [extracellular space] <-> L-alanine-D-glutamate [periplasm]
   Genes: phoE [ECD_00238] or ompC [ECD_02142] or ompN [ECD_01348] or ompF [ECD_00933]

732. L-alanyl-D-glutamate transport in via proton symport (periplasm) (LALADGLUtpp)
   L-alanine-D-glutamate [periplasm] + H+ [periplasm] -> L-alanine-D-glutamate [cytosol] + H+ [cytosol]
   Genes: dtpB [ECD_03345] or dtpD [ECD_00669] or dtpA [ECD_01604] or dtpC [ECD_04001]

733. 3-hydroxypropionate transport via diffusion (extracellular to periplasm) (3HPPtex)
   3-Hydroxypropanoate [extracellular space] <-> 3-Hydroxypropanoate [periplasm]
   Genes: ompC [ECD_02142] or ompN [ECD_01348] or ompF [ECD_00933] or phoE [ECD_00238]

734. Quinate transport via diffusion (extracellular to periplasm) (QUIN2tex)
   Quinate [extracellular space] <-> Quinate [periplasm]
   Genes: phoE [ECD_00238] or ompC [ECD_02142] or ompN [ECD_01348] or ompF [ECD_00933]

735. Quinate transport (periplasm) (QUIN2tpp)
   Quinate [periplasm] <-> Quinate [cytosol]

736. Phosphoethanolamine lipid A transport via ABC system (periplasm to extracellular) (ENLIPAabctex)
   ATP [cytosol] + Phosphoethanolamine KDO(2)-lipid (A) [periplasm] + H2O [cytosol] -> ADP [cytosol] + Phosphoethanolamine KDO(2)-lipid (A) [extracellular space] + H+ [cytosol] + Phosphate [cytosol]
   Genes: lptD [ECD_00058] and lptB [ECD_03066] and lptF [ECD_04127] and lptG [ECD_04128] and lptC [ECD_03064] and lptA [ECD_03065] and lptE [ECD_00610]

737. Selenate transport via diffusion (extracellular to periplasm) (SELtex)
   Selenate [extracellular space] <-> Selenate [periplasm]
   Genes: ompC [ECD_02142] or ompN [ECD_01348] or ompF [ECD_00933] or phoE [ECD_00238]

738. Selenatenate transport via ABC system (periplasm) (SELabcpp)
   ATP [cytosol] + H2O [cytosol] + Selenate [periplasm] -> ADP [cytosol] + H+ [cytosol] + Phosphate [cytosol] + Selenate [cytosol]
   Genes: (cysP [ECD_02325] and cysW [ECD_02323] and cysA [ECD_02322] and cysU [ECD_02324]) or (sbp [ECD_03802] and cysW [ECD_02323] and cysA [ECD_02322] and cysU [ECD_02324])

739. Methanol transport via diffusion (extracellular to periplasm) (MEOHtex)
   Methanol [extracellular space] <-> Methanol [periplasm]
   Genes: ompC [ECD_02142] or ompF [ECD_00933] or ompN [ECD_01348] or phoE [ECD_00238]

740. Methanol reversible transport via diffusion (periplasm) (MEOHtrpp)
   Methanol [periplasm] <-> Methanol [cytosol]
   Genes: none (spontaneous)

741. 5-Methylthio-D-ribose transport via proton symport (periplasm) (5MTRtpp)
   5-Methylthio-D-ribose [cytosol] + H+ [cytosol] -> 5-Methylthio-D-ribose [periplasm] + H+ [periplasm]

742. Selenite transport via diffusion (extracellular to periplasm) (SLNTtex)
   Selenite [extracellular space] <-> Selenite [periplasm]
   Genes: ompC [ECD_02142] or ompN [ECD_01348] or ompF [ECD_00933] or phoE [ECD_00238]

743. Selenite ABC transporter (periplasm) (SLNTabcpp)
   ATP [cytosol] + H2O [cytosol] + Selenite [periplasm] -> ADP [cytosol] + H+ [cytosol] + Phosphate [cytosol] + Selenite [cytosol]
   Genes: (cysP [ECD_02325] and cysW [ECD_02323] and cysA [ECD_02322] and cysU [ECD_02324]) or (sbp [ECD_03802] and cysW [ECD_02323] and cysA [ECD_02322] and cysU [ECD_02324])

744. 3-hydroxypropionate transport via proton symport (periplasm) (3HPPtpp)
   3-Hydroxypropanoate [cytosol] + H+ [cytosol] -> 3-Hydroxypropanoate [periplasm] + H+ [periplasm]

745. Methane Transport(extracellular via diffusion) (CH4tex)
   Methane [extracellular space] <-> Methane [periplasm]

746. D-tartrate transport via diffusion (extracellular to periplasm) (TARTRDtex)
   D-tartrate [extracellular space] <-> D-tartrate [periplasm]
   Genes: phoE [ECD_00238] or ompN [ECD_01348] or ompC [ECD_02142] or ompF [ECD_00933]

747. D-tartrate transport via proton symport (3 H) (periplasm) (TARTt2_3pp)
   3 H+ [periplasm] + D-tartrate [periplasm] -> 3 H+ [cytosol] + D-tartrate [cytosol]
   Genes: dcuB [ECD_03994] Closed in the default model.

748. Biotin transport via diffusion (extracellular to periplasm) (BTNtex)
   Biotin [extracellular space] <-> Biotin [periplasm]
   Genes: phoE [ECD_00238] or ompC [ECD_02142] or ompN [ECD_01348] or ompF [ECD_00933]

749. Biotin transport via proton symport (periplasm) (BTNt2ipp)
   Biotin [periplasm] + H+ [periplasm] -> Biotin [cytosol] + H+ [cytosol]

750. Arbutin transport via diffusion (extracellular to periplasm) (ARBTtex)
   Arbutin [extracellular space] -> Arbutin [periplasm]
   Genes: ompN [ECD_01348] or ompC [ECD_02142] or ompF [ECD_00933] or phoE [ECD_00238]

751. Arbutin transport via PEP:Pyr PTS (periplasm) (ARBTptspp)
   Arbutin [periplasm] + Phosphoenolpyruvate [cytosol] -> Arbutin 6-phosphate [cytosol] + Pyruvate [cytosol]
   Genes: (ptsI [ECD_02316] and bglF [ECD_03606] and ptsH [ECD_02315]) or (ptsI [ECD_02316] and ascF [ECD_02565] and ptsH [ECD_02315])

752. Pyridoxal transport via diffusion (extracellular) (PYDXtex)
   Pyridoxal [extracellular space] <-> Pyridoxal [periplasm]
   Genes: ompN [ECD_01348] or ompC [ECD_02142] or ompF [ECD_00933] or phoE [ECD_00238]

753. Pyridoxal import (PYDXtpp)
   Pyridoxal [periplasm] -> Pyridoxal [cytosol]

754. Pyridoxine transport via diffusion (extracellular) (PYDXNtex)
   Pyridoxine [extracellular space] <-> Pyridoxine [periplasm]
   Genes: ompN [ECD_01348] or ompC [ECD_02142] or ompF [ECD_00933] or phoE [ECD_00238]

755. Pyridoxine import (PYDXNtpp)
   Pyridoxine [periplasm] -> Pyridoxine [cytosol]

756. Pyridoxamine transport via diffusion (extracellular) (PYDAMtex)
   Pyridoxamine [extracellular space] <-> Pyridoxamine [periplasm]
   Genes: ompN [ECD_01348] or ompC [ECD_02142] or ompF [ECD_00933] or phoE [ECD_00238]

757. Pyridoxamine import (PYDAMtpp)
   Pyridoxamine [periplasm] -> Pyridoxamine [cytosol]

758. Chitobiose transport via diffusion (extracellular to periplasm) (CHTBStex)
   N,N'-diacetylchitobiose [extracellular space] <-> N,N'-diacetylchitobiose [periplasm]
   Genes: phoE [ECD_00238] or ompF [ECD_00933] or ompC [ECD_02142] or ompN [ECD_01348] or chiP [ECD_00638]

759. Chitobiose transport via PEP:Pyr PTS (periplasm) (CHTBSptspp)
   N,N'-diacetylchitobiose [periplasm] + Phosphoenolpyruvate [cytosol] -> Diacetylchitobiose-6-phosphate [cytosol] + Pyruvate [cytosol]
   Genes: ptsH [ECD_02315] and chbC [ECD_01706] and chbB [ECD_01707] and chbA [ECD_01705] and ptsI [ECD_02316]

760. 23dhbsz3 Fe III transport via ABC system periplasm (DHBSZ3FEabcpp)
   ATP [cytosol] + 2-3-dihydroxybenzoylserine trimer-Fe-III [periplasm] + H2O [cytosol] -> ADP [cytosol] + 2-3-dihydroxybenzoylserine trimer-Fe-III [cytosol] + H+ [cytosol] + Phosphate [cytosol]
   Genes: fepD [ECD_00557] and fepC [ECD_00555] and fepG [ECD_00556] and fepB [ECD_00559]

761. Na+/ 2,3-Dioxo-L-gulonate symport (periplasm) (23DOGULNt4pp)
   2,3-Dioxo-L-gulonate [periplasm] + Sodium [periplasm] -> 2,3-Dioxo-L-gulonate [cytosol] + Sodium [cytosol]
   Genes: yiaO [ECD_03431] and yiaM [ECD_03429] and yiaN [ECD_03430]

762. D-xylonate transport via diffusion (extracellular) (DXYLONtex)
   D-Xylonate [extracellular space] <-> D-Xylonate [periplasm]
   Genes: ompF [ECD_00933] or ompN [ECD_01348] or ompC [ECD_02142]

763. D-xylonate reversible tranposrt (periplasm) (DXYLONtpp)
   D-Xylonate [periplasm] <-> D-Xylonate [cytosol]

764. Pseudouridine transport via diffusion (extracellular to periplasm) (PSURItex)
   Pseudouridine [extracellular space] <-> Pseudouridine [periplasm]
   Genes: ompC [ECD_02142] or ompF [ECD_00933] or ompN [ECD_01348] or phoE [ECD_00238]

765. Pseudouridine transport via permease (PSURItpp)
   Pseudouridine [periplasm] -> Pseudouridine [cytosol]
   Genes: psuT [ECD_02093]

766. F- efflux transport (Ftpp)
   Fluoride [cytosol] -> Fluoride [periplasm]
   Genes: crcB [ECD_00594]

767. Fluoride transport via diffusion (Ftex)
   Fluoride [periplasm] <-> Fluoride [extracellular space]
   Genes: ompC [ECD_02142] or phoE [ECD_00238] or ompF [ECD_00933] or ompN [ECD_01348]

768. 2,3-dihydroxypropane 1-sulfonate transporter (DHPStr)
   2,3-Dihydroxypropane-1-sulfonate [cytosol] -> 2,3-Dihydroxypropane-1-sulfonate [periplasm]
   Genes: yihP [ECD_03762]

769. 2,3-dihydroxypropane 1-sulfonate transport via diffusion (DHPStex)
   2,3-Dihydroxypropane-1-sulfonate [extracellular space] <-> 2,3-Dihydroxypropane-1-sulfonate [periplasm]
   Genes: ompL [ECD_03760]

770. Cellobiose transport transport via diffusion extracellular to periplasm (CLBtex)
   Cellobiose [extracellular space] <-> Cellobiose [periplasm]
   Genes: ompF [ECD_00933] or phoE [ECD_00238] or ompN [ECD_01348] or ompC [ECD_02142]

771. Cholate transport via proton antiport (CHOLATEtpp)
   Cholate c [cytosol] + H+ [periplasm] -> Cholate c [periplasm] + H+ [cytosol]
   Genes: mdtM [ECD_04206]

772. Cystine efflux transport (CYSItpp)
   L Cystine [cytosol] -> L Cystine [periplasm]
   Genes: yijE [ECD_03829]

773. L cystine transport via diffusion extracellular to periplasm (CYSItex)
   L Cystine [extracellular space] <-> L Cystine [periplasm]
   Genes: ompN [ECD_01348] or ompF [ECD_00933] or phoE [ECD_00238] or ompC [ECD_02142]

774. Transport of poly-?-1,6-N-acetyl-D-glucosamine (poly-?-1,6-N-acetyl-D-glucosamine synthase) (PUACGAMtr)
   Poly-?-1,6-N-acetyl-D-glucosamine [cytosol] -> Poly-?-1,6-N-acetyl-D-glucosamine [periplasm]
   Genes: pgaD [ECD_01023] and pgaC [ECD_01024]

775. Phosphate reversible transport via symport (periplasm) (PIt2rpp)
   H+ [periplasm] + Phosphate [periplasm] -> H+ [cytosol] + Phosphate [cytosol]
   Genes: pitA [ECD_03342] or pitB [ECD_02863]

776. Phosphate export via facillated diffusion (periplasm) (PItpp)
   Phosphate [cytosol] -> Phosphate [periplasm]
   Genes: yjbB [ECD_03892]

777. FAD transporter, periplasm (FADt)
   Flavin adenine dinucleotide oxidized [cytosol] -> Flavin adenine dinucleotide oxidized [periplasm]
   Genes: yeeO [ECD_01896]

778. FAD transport, outer membrane (FADtex)
   Flavin adenine dinucleotide oxidized [periplasm] <-> Flavin adenine dinucleotide oxidized [extracellular space]
   Genes: ompN [ECD_01348] or phoE [ECD_00238] or ompC [ECD_02142] or ompF [ECD_00933]

779. 4-hydroxybenzoate transport out via antiporter (4HBZt3pp)
   4-Hydroxybenzoate [cytosol] + H+ [periplasm] -> 4-Hydroxybenzoate [periplasm] + H+ [cytosol]
   Genes: aaeB [ECD_03100] and aaeA [ECD_03101]

780. 2-Deoxy-D-glucose transport via diffusion (extracellular) (2DGLCtex)
   2 Deoxy D glucose [extracellular space] <-> 2 Deoxy D glucose [periplasm]
   Genes: ompC [ECD_02142] or ompN [ECD_01348] or phoE [ECD_00238] or ompF [ECD_00933]

781. 2-Deoxy-D-glucose transport via PEP:Pyr PTS (periplasm) (2DGLCptspp)
   2 Deoxy D glucose [periplasm] + Phosphoenolpyruvate [cytosol] -> 2 Deoxy D glucose 6 phosphate [cytosol] + Pyruvate [cytosol]
   Genes: ptsI [ECD_02316] and manX [ECD_01787] and ptsH [ECD_02315] and manZ [ECD_01789] and manY [ECD_01788]

782. Sulphoquinovose transport via diffusion (SQtex)
   Sulphoquinovose [extracellular space] <-> Sulphoquinovose [periplasm]
   Genes: ompL [ECD_03760]

783. Sulfoquinovose transporter (SQtr)
   Sulphoquinovose [periplasm] -> Sulphoquinovose [cytosol]
   Genes: yihO [ECD_03761]

784. Uric acid transport (URATEtex)
   Urate [extracellular space] <-> Urate [periplasm]
   Genes: ompF [ECD_00933] or ompC [ECD_02142] or phoE [ECD_00238] or ompN [ECD_01348]

785. Uric acid transporter (URATEtpp)
   H+ [periplasm] + Urate [periplasm] -> H+ [cytosol] + Urate [cytosol]
   Genes: uacT [ECD_02720]

786. Methane Transport(periplasm) (CH4t2pp)
   Methane [cytosol] -> Methane [periplasm]

787. Cesium transport via diffusion (CS1tex)
   Cesium ion [extracellular space] <-> Cesium ion [periplasm]
   Genes: phoE [ECD_00238] or ompF [ECD_00933] or ompC [ECD_02142] or ompN [ECD_01348]

788. Methylphosphonic acid transport via diffusion (extracellular to periplasm) (MEPNtex)
   Methylphosphonic acid [extracellular space] <-> Methylphosphonic acid [periplasm]
   Genes: ompC [ECD_02142] or ompF [ECD_00933] or phoE [ECD_00238] or ompN [ECD_01348]

789. Methylpshophonic acid abc transporter (MEPNabcpp)
   ATP [cytosol] + H2O [cytosol] + Methylphosphonic acid [periplasm] -> ADP [cytosol] + H+ [cytosol] + Methylphosphonic acid [cytosol] + Phosphate [cytosol]
   Genes: phnD [ECD_03976] and ECD_03975 and phnC [ECD_03977]

790. P-aminobenzoyl glutamate transport via diffusion (extracellular to periplasm) (4ABZGLUtex)
   4-aminobenzoyl-glutamate [extracellular space] <-> 4-aminobenzoyl-glutamate [periplasm]
   Genes: ompC [ECD_02142] or phoE [ECD_00238] or ompN [ECD_01348] or ompF [ECD_00933]

791. P-aminobenzoyl glutamate:H+ symporter (4ABZGLUtr)
   4-aminobenzoyl-glutamate [periplasm] + H+ [periplasm] <-> 4-aminobenzoyl-glutamate [cytosol] + H+ [cytosol]
   Genes: abgT [ECD_01313]

792. 1-O-methyl-Beta-D-glucuronate via diffusion (extracellular) (METGLCURtex)
   1-O-methyl-Beta-D-glucuronate [extracellular space] <-> 1-O-methyl-Beta-D-glucuronate [periplasm]
   Genes: ompC [ECD_02142] or ompN [ECD_01348] or phoE [ECD_00238] or ompF [ECD_00933]

793. 1-O-methyl-Beta-D-glucuronate transport via proton symport (periplasm) (METGLCURt2pp)
   H+ [periplasm] + 1-O-methyl-Beta-D-glucuronate [periplasm] -> H+ [cytosol] + 1-O-methyl-Beta-D-glucuronate [cytosol]
   Genes: uidB [ECD_01585]

794. FMN transporter, periplasm (FMNt)
   FMN [cytosol] -> FMN [periplasm]
   Genes: yeeO [ECD_01896]

795. FMN transport, outer membrane (FMNtex)
   FMN [periplasm] <-> FMN [extracellular space]
   Genes: ompC [ECD_02142] or ompF [ECD_00933] or phoE [ECD_00238] or ompN [ECD_01348]

796. Ai2 transport, outer membrane (AI2tex)
   (2R,4S)-2-methyl-2,3,3,4-tetrahydroxytetrahydrofuran [extracellular space] <-> (2R,4S)-2-methyl-2,3,3,4-tetrahydroxytetrahydrofuran [periplasm]
   Genes: phoE [ECD_00238] or ompC [ECD_02142] or ompF [ECD_00933] or ompN [ECD_01348]

797. Autoinducer-2 ABC transporter (AI2abcpp)
   ATP [cytosol] + H2O [cytosol] + (2R,4S)-2-methyl-2,3,3,4-tetrahydroxytetrahydrofuran [periplasm] -> ADP [cytosol] + H+ [cytosol] + (2R,4S)-2-methyl-2,3,3,4-tetrahydroxytetrahydrofuran [cytosol] + Phosphate [cytosol]
   Genes: ECD_01472 and ECD_01473 Closed in the default model.

798. Quorum signal AI-2 exporter (AI2tpp)
   (2R,4S)-2-methyl-2,3,3,4-tetrahydroxytetrahydrofuran [cytosol] -> (2R,4S)-2-methyl-2,3,3,4-tetrahydroxytetrahydrofuran [periplasm]
   Genes: tqsA [ECD_01570]

799. Copper transport out via permease (no H+) (CUt2pp)
   Cu+ [cytosol] -> Cu+ [periplasm]
   Genes: mscS [ECD_02755] or ybdG [ECD_00538] or mscK [ECD_00416] or mscL [ECD_03141] or ynaI [ECD_01308] or mscM [ECD_04029] or ybiO [ECD_00775]

800. O7 antigen (flippase, cytoplasm to periplasm) (O7AUNDtpp)
   (O7 antigen)-undecaprenyl diphosphate [cytosol] -> (O7 antigen)-undecaprenyl diphosphate [periplasm]
   Genes: ECD_01943

801. Truncated core oligosaccharide lipid A transport via ABC system (periplasm) (TCCOLIPAabcpp)
   ATP [cytosol] + H2O [cytosol] + truncated core oligosaccharide lipid A [cytosol] -> ADP [cytosol] + H+ [cytosol] + Phosphate [cytosol] + truncated core oligosaccharide lipid A [periplasm]
   Genes: msbA [ECD_00918]

802. Truncated core oligosaccharide lipid A transport via ABC system (periplasm to extracellular) (TCCOLIPAabctex)
   ATP [cytosol] + H2O [cytosol] + truncated core oligosaccharide lipid A [periplasm] -> ADP [cytosol] + H+ [cytosol] + Phosphate [cytosol] + truncated core oligosaccharide lipid A [extracellular space]
   Genes: lptA [ECD_03065] and lptB [ECD_03066] and lptC [ECD_03064] and lptF [ECD_04127] and lptG [ECD_04128]

803. O7 antigen (x4) truncated core oligosaccharide lipid A transport via ABC system (periplasm to extracellular) (O7A4COLIPAabctex)
   ATP [cytosol] + H2O [cytosol] + (O7 antigen)x4 truncated core oligosaccharide lipid A [periplasm] -> ADP [cytosol] + H+ [cytosol] + Phosphate [cytosol] + (O7 antigen)x4 truncated core oligosaccharide lipid A [extracellular space]
   Genes: lptA [ECD_03065] and lptB [ECD_03066] and lptC [ECD_03064] and lptF [ECD_04127] and lptG [ECD_04128]

804. Enterobacterial common antigen (x4) truncated core oligosaccharide lipid A transport via ABC system (periplasm to extracellular) (TCECA4COLIPAabctex)
   ATP [cytosol] + H2O [cytosol] + (enterobacterial common antigen)x4 truncated core oligosaccharide lipid A [periplasm] -> ADP [cytosol] + H+ [cytosol] + Phosphate [cytosol] + (enterobacterial common antigen)x4 truncated core oligosaccharide lipid A [extracellular space]
   Genes: lptA [ECD_03065] and lptB [ECD_03066] and lptC [ECD_03064] and lptF [ECD_04127] and lptG [ECD_04128]

805. Arabinose modified and truncated core oligosaccharide lipid A transport via ABC system (periplasm to extracellular) (TCACOLIPAabctex)
   ATP [cytosol] + H2O [cytosol] + 4-Amino-4-deoxy-L-arabinose modified and truncated core oligosaccharide lipid A [periplasm] -> ADP [cytosol] + H+ [cytosol] + Phosphate [cytosol] + 4-Amino-4-deoxy-L-arabinose modified and truncated core oligosaccharide lipid A [extracellular space]
   Genes: lptA [ECD_03065] and lptB [ECD_03066] and lptC [ECD_03064] and lptF [ECD_04127] and lptG [ECD_04128]

806. Truncated core oligosaccharide lipid A diphosphate transport via ABC system (periplasm to extracellular) (COLIPAPabctex)
   ATP [cytosol] + H2O [cytosol] + Truncated core oligosaccharide lipid A diphosphate [periplasm] -> ADP [cytosol] + H+ [cytosol] + Phosphate [cytosol] + Truncated core oligosaccharide lipid A diphosphate [extracellular space]
   Genes: lptA [ECD_03065] and lptB [ECD_03066] and lptC [ECD_03064] and lptF [ECD_04127] and lptG [ECD_04128]

807. 4-hydroxyphenylacetate transport via diffusion (extracellular to periplasm) (HPAtex)
   4-Hydroxyphenylacetate [extracellular space] <-> 4-Hydroxyphenylacetate [periplasm]
   Genes: phoE [ECD_00238] or ompF [ECD_00933] or ompN [ECD_01348] or ompC [ECD_02142]

808. 4 hydroxyphenylacetate transport in via proton symport periplasm (HPAP)
   4-Hydroxyphenylacetate [periplasm] + H+ [periplasm] <-> 4-Hydroxyphenylacetate [cytosol] + H+ [cytosol]
   Genes: ECD_04224

809. D-arabinose transport via diffusion (extracellular to periplasm) (DARBtex)
   D Arabinose [extracellular space] <-> D Arabinose [periplasm]
   Genes: phoE [ECD_00238] or ompF [ECD_00933] or ompN [ECD_01348] or ompC [ECD_02142]

810. D Arabinose transport via ABC system (periplasm) (DARBabcpp)
   D Arabinose [periplasm] + ATP [cytosol] + H2O [cytosol] -> ADP [cytosol] + D Arabinose [cytosol] + H+ [cytosol] + Phosphate [cytosol]
   Genes: araF [ECD_01869] and araG [ECD_01868] and araH [ECD_01867]

811. D-arabinose transport via proton symport (periplasm) (DARBt2rpp)
   D Arabinose [periplasm] + H+ [periplasm] <-> D Arabinose [cytosol] + H+ [cytosol]
   Genes: araE [ECD_02689]

812. D-arabinose transport via proton antiport (periplasm) (DARBt3ipp)
   D Arabinose [cytosol] + H+ [periplasm] -> D Arabinose [periplasm] + H+ [cytosol]
   Genes: ydeA [ECD_01485]

813. 3-hydroxyphenylacetate transport via diffusion (extracellular to periplasm) (3HPAtex)
   3 Hydroxyphenylacetic acid [extracellular space] <-> 3 Hydroxyphenylacetic acid [periplasm]
   Genes: phoE [ECD_00238] or ompF [ECD_00933] or ompN [ECD_01348] or ompC [ECD_02142]

814. 3 hydroxyphenylacetate transport in via proton symport periplasm (3HPAP)
   3 Hydroxyphenylacetic acid [periplasm] + H+ [periplasm] <-> 3 Hydroxyphenylacetic acid [cytosol] + H+ [cytosol]

815. Capsular polysaccharide transport (IMPCAPabctex)
   ATP [cytosol] + H2O [cytosol] + imperfect capsular polysaccharide [cytosol] -> ADP [cytosol] + H+ [cytosol] + imperfect capsular polysaccharide [extracellular space] + Phosphate [cytosol]
   Genes: ECD_02814 and ECD_02815 and ECD_02816 and ECD_02817 and ECD_02818 and ECD_02819 and ECD_02827 and ECD_02828

816. Glyoxylate diffusion (GLXtmp)
   Glyoxylate [periplasm] <-> Glyoxylate [extracellular space]
   Genes: phoE [ECD_00238] or ompF [ECD_00933] or ompN [ECD_01348] or ompC [ECD_02142]

817. Glyoxylate transport via proton symport (3 H) (periplasm) (GLXt2_3pp)
   Glyoxylate [periplasm] + 3 H+ [periplasm] <-> Glyoxylate [cytosol] + H+ [cytosol]

818. Chloramphenicol transport via TolC system (CMtpp)
   Chloramphenicol [periplasm] + H+ [periplasm] -> Chloramphenicol [extracellular space] + H+ [cytosol]
   Genes: (tolC [ECD_02907] and acrA [ECD_00414] and acrD [ECD_02361]) or (tolC [ECD_02907] and acrA [ECD_00414] and acrB [ECD_00413])

819. Chloramphenicol transport via diffusion (extracellular to periplasm) (CMtex)
   Chloramphenicol [extracellular space] <-> Chloramphenicol [periplasm]
   Genes: ompN [ECD_01348] or ompC [ECD_02142] or ompF [ECD_00933] or phoE [ECD_00238]

820. Fusidic acid transport via TolC system (FUSAtpp)
   Fusidic acid [periplasm] + H+ [periplasm] -> Fusidic acid [extracellular space] + H+ [cytosol]
   Genes: (tolC [ECD_02907] and acrA [ECD_00414] and acrB [ECD_00413]) or (tolC [ECD_02907] and acrA [ECD_00414] and acrD [ECD_02361])

821. Fusidic acid transport via diffusion (extracellular to periplasm) (FUSAtex)
   Fusidic acid [extracellular space] <-> Fusidic acid [periplasm]
   Genes: ompN [ECD_01348] or ompC [ECD_02142] or ompF [ECD_00933] or phoE [ECD_00238]

822. Rifampin transport via diffusion (extracellular to periplasm) (RFAMPtex)
   Rifampin [extracellular space] <-> Rifampin [periplasm]
   Genes: none (spontaneous)

823. Rifampin transport via TolC system (RFAMPtpp)
   H+ [periplasm] + Rifampin [periplasm] -> H+ [cytosol] + Rifampin [extracellular space]
   Genes: (tolC [ECD_02907] and acrA [ECD_00414] and acrB [ECD_00413]) or (tolC [ECD_02907] and acrA [ECD_00414] and acrD [ECD_02361])

824. Minocycline transport via diffusion (extracellular to periplasm) (MINCYCtex)
   Minocycline [extracellular space] <-> Minocycline [periplasm]
   Genes: ompF [ECD_00933] or ompN [ECD_01348] or phoE [ECD_00238] or ompC [ECD_02142]

825. Minocycline transport via TolC system (MINCYCtpp)
   H+ [periplasm] + Minocycline [periplasm] -> H+ [cytosol] + Minocycline [extracellular space]
   Genes: (tolC [ECD_02907] and acrA [ECD_00414] and acrD [ECD_02361]) or (tolC [ECD_02907] and acrA [ECD_00414] and acrB [ECD_00413])

826. Doxorubicin transport via diffusion (extracellular to periplasm) (DOXRBCNtex)
   Doxorubicin [extracellular space] <-> Doxorubicin [periplasm]
   Genes: ompN [ECD_01348] or ompF [ECD_00933] or ompC [ECD_02142] or phoE [ECD_00238]

827. Doxorubicin transport via TolC system (DOXRBCNtpp)
   Doxorubicin [periplasm] + H+ [periplasm] -> Doxorubicin [extracellular space] + H+ [cytosol]
   Genes: (tolC [ECD_02907] and acrA [ECD_00414] and acrB [ECD_00413]) or (tolC [ECD_02907] and acrA [ECD_00414] and acrD [ECD_02361])

828. Novobiocin transport via TolC system (NOVBCNtpp)
   H+ [periplasm] + Novobiocin [periplasm] -> H+ [cytosol] + Novobiocin [extracellular space]
   Genes: (tolC [ECD_02907] and acrA [ECD_00414] and acrD [ECD_02361]) or (tolC [ECD_02907] and acrA [ECD_00414] and acrB [ECD_00413])

829. Novobiocin transport via diffusion (extracellular to periplasm) (NOVBCNtex)
   Novobiocin [extracellular space] <-> Novobiocin [periplasm]
   Genes: none (spontaneous)

830. Tetracycline transport via diffusion (extracellular to periplasm) (TTRCYCtex)
   Tetracycline [extracellular space] <-> Tetracycline [periplasm]
   Genes: ompN [ECD_01348] or ompF [ECD_00933] or phoE [ECD_00238] or ompC [ECD_02142]

831. Tetracycline transport via TolC system (TTRCYCtpp)
   H+ [periplasm] + Tetracycline [periplasm] -> H+ [cytosol] + Tetracycline [extracellular space]
   Genes: (tolC [ECD_02907] and acrA [ECD_00414] and acrD [ECD_02361]) or (tolC [ECD_02907] and acrA [ECD_00414] and acrB [ECD_00413])